# Carnidazole (USAN)
KEGG drug D03408

[Properties]
- Formula: C8H12N4O3S
- Exact mass: 244.0630
- Mol weight: 244.27

[Efficacy]
- Antiprotozoal

[Class]
- Antiparasitic
- DG01884  Imidazole antiprotozoal

[Classification]
- Drug groups > Antiparasitic > DG01884  Imidazole antiprotozoal

[Comment]
- Nitroimidazole derivative

[Cross-references]
- CAS: 42116-76-7
- PubChem: 17397548
- ChEBI: 177789
- LigandBox: D03408
- J-GLOBAL: J15.834H
